A compound

[Properties]
Formula: C28H48O6
Exact mass: 480.3451
Mol weight: 480.68

[Reactions]
Castasterone <=> this compound (R09761, EC 1.14.-.-)

[Pathways]
Brassinosteroid biosynthesis (map00905)

[Classification]
Lipids > ST  Sterol lipids > ST01 Sterols > ST0103 Ergosterols and C24-methyl derivatives

Name of this compound: 26-Hydroxycastasterone
KEGG compound C19873

[Cross-references]
PubChem: 135626339
ChEBI: 133216
